# KdgR regulon

Organism: Bacillus subtilis 168
Source: DBTBS 4.1
Positions: relative to the transcription start

preliminary data indicates that KdgR negatively autoregulates the kdgRKAT operon (P. Pujic)

Repressed targets (1):
Operon kdgRKAT
  - kdgR, transcriptional repressor of the Kdg operon (KdgR-galacturonate): SigA promoter, Pujic P, et al. (1998): NB RG DB

Regulator gene: transcriptional repressor of the Kdg operon (KdgR-galacturonate)
Factor type: LacI
